MNXR157706: Galactolipid galactosyltransferase(18:1(9Z)/16:1(9Z))

Reaction: 1,2-Diacyl-sn-glycerol(20:5(5Z,8Z,11Z,14Z,17Z)/20:5(5Z,8Z,11Z,14Z,17Z)) (MNXM1091561) + Digalactosyldiacylglycerol (1-(9Z)-octadecenoyl,2-(9Z)-hexadecenoyl, 18:1(9Z)/16:1(9Z)) (MNXM146384) = 1,2-Diacyl-3-O-galactosyl-sn-glycerol(20:5(5Z,8Z,11Z,14Z,17Z)/20:5(5Z,8Z,11Z,14Z,17Z)) (MNXM1093376) + Monogalactosyldiacylglycerol (1-(9Z)-octadecenoyl,2-(9Z)-hexadecenoyl, 18:1(9Z)/16:1(9Z)) (MNXM147159)
Not balanced or not checked.

The same reaction in each source database:
- BiGG GGGT_OLE_HDE_1_c (Galactolipid galactosyltransferase(18:1(9Z)/16:1(9Z))): Digalactosyldiacylglycerol (1-(9Z)-octadecenoyl,2-(9Z)-hexadecenoyl, 18:1(9Z)/16:1(9Z)) + 1,2-Diacyl-sn-glycerol(20:5(5Z,8Z,11Z,14Z,17Z)/20:5(5Z,8Z,11Z,14Z,17Z)) = Monogalactosyldiacylglycerol (1-(9Z)-octadecenoyl,2-(9Z)-hexadecenoyl, 18:1(9Z)/16:1(9Z)) + 1,2-Diacyl-3-O-galactosyl-sn-glycerol(20:5(5Z,8Z,11Z,14Z,17Z)/20:5(5Z,8Z,11Z,14Z,17Z))
